CD81-AS1 (Homo sapiens): relations recorded in Comparative Toxicogenomics Database

CD81-AS1 is affected by Aflatoxin B2 alpha [PMID 30157460]; aflatoxin B1 [PMID 30157460]; benzo[a]pyrene [PMID 30157460].